Relations of Homo sapiens GTSE1 in PhosphoSitePlus, through Pathway Commons

GTSE1 has its phosphorylation controlled by PLK1 [PMID 20068231, 20577264, 21983960, 23312004, 23882029].
GTSE1 has its state changed by PLK1 [PMID 20068231, 20577264, 21983960, 23312004, 23882029].